# DVU0539/DVU0946 regulon

Organism: Desulfovibrio magneticus RS-1
Source: RegPrecise 3
Regulator type: Transcription factor
Size: 8 genes in 3 operons
Method: comparative genomics reconstruction; positions are relative to the first gene's start codon

Regulated operons:
- DMR_33160-DMR_33150-DMR_33140-DMR_33130. Site: TGCTAACTGGAGTTTGCG at -129 (score 5.4). Genes: DMR_33160: putative universal stress protein; DMR_33150: Uncharacterised membrane protein family UPF0324; DMR_33140: hypothetical protein; DMR_33130: hypothetical protein.
- DVU0943-DVU0944. Site: TGACAACTCCAGTTTACA at -212 (score 4.5). Genes: DVU0943 (DMR_25930): Uncharacterized membrane protein family UPF0324; DVU0944 (DMR_25940): hypothetical protein.
- DVU0540-DVU0539. Site: CGCAAACTCCAGTTAGCA at -39 (score 5.1). Genes: DVU0540 (DMR_33170): integral membrane sensor signal transduction histidine kinase; DVU0539 (DMR_33180): two component, sigma54 specific, transcriptional regulator, Fis family.

Regulator family: Fis
Regulator locus tag: DMR_33180
Regulog: DVU0539/DVU0946 - Desulfovibrionales
